Organism: Homo sapiens
Source: DisGeNet, disease

Members (197):
1. ABCB1, ABCC1, ABCC2, ADAM8, ADIPOQ, AHR, AIFM1, ALB, ALDOB, AMBP, ANXA2, APOA1, APOE, APOH, ARG1, ARNT, ATG5, ATOH8, ATP6V1D, BAX, BDH1, BTD, C3, CADPS2, CAT, CCDC80, CCL2, CCR2, CDC25B, CDS1, CELA1, CHRM3, CLU, COL14A1, COL3A1, CP, CSF3, CTNNB1, CTSE, CXCL1, CXCL10, CYP1A2, CYP2A6, CYP2B6, CYP2C19, CYP2C9, CYP2E1, CYP3A4, CYP8B1, DGAT2
2. DHFR, DHRS7, DNAJB9, DNAJC12, DSC2, ECHDC1, EDEM1, EIF2AK1, ENO1, EPHX1, ERLEC1, F2RL3, FADS1, FADS2, FASN, FCMR, FGA, FLT1, FMO3, GADD45A, GC, GCLC, GGH, GOT1, GPT, GSN, GSR, GSTM1, GSTM2, GSTM3, GSTM4, GSTP1, GSTT1, HACL1, HADHA, HAO2, HAVCR1, HLA-A, HLA-B, HLA-DQB1, HLA-DRB1, HMGB1, HMOX1, HPD, HPX, HRH2, IFNA2, IFNG, IGF1, IL11
3. IL17A, IL18, IL1A, IL1B, IL1R2, IL22, IL4, IL6, ITPR1, KNG1, KRT18, LBP, LCN2, LGALS3, LRAT, LTF, MAP1LC3B, MAP3K5, MDH1, MED1, MIR17HG, MIR22HG, MMP2, MST1R, MTHFR, NAT2, NFE2L2, NFXL1, NOX4, NR1H3, NR1H4, NR1I2, NR1I3, NREP, PAN2, PCOLCE, PCYT1A, PDK4, PEX11A, PLAT, PLG, PNP, POLG, PON1, PPARA, PPTC7, PRKDC, PTF1A, PTGS2, PZP
4. RBP1, RDH13, REEP5, RGN, RIPK3, S100A11, SELENBP1, SERPINA6, SERPING1, SESN2, SGF29, SLC10A7, SLC13A4, SLC22A8, SLC25A29, SLPI, SNX18, SOD1, SOD2, SOD3, SORD, SORL1, SPIN2A, SPP1, SRP72, SULT1C3, SULT1E1, SULT2B1, TAGLN2, TALDO1, TBXA2R, TCTN1, TF, TGFBR1, TMED7, TMEM117, TMEM164, TMEM38B, TNF, TTR, UBA5, UGT1A9, UNC93B1, VIM, VWF, WASL, ZDHHC23

Category: Drug-Induced Liver Disease